UBE2I
Type: protein
Organism: Homo sapiens
Identifier: P63279
Protein name: SUMO-conjugating enzyme UBC9

Curated causal relations that act on it:
LMP1 (Latent membrane protein 1, Human herpesvirus 4 strain B95-8) up-regulates the activity of UBE2I by binding.
  Evidence (PMID 22951831; Homo sapiens, HEK-293T cell): One mechanism by which LMP1 regulates cellular activation is through the induction of protein posttranslational modifications. We have now identified a specific target of LMP1-induced sumoylation, interferon regulatory factor 7 (IRF7). We hypothesize that during EBV latency, LMP1 induces the sumoylation of IRF7, limiting its transcriptional activity and modulating the activation of innate immune responses. We recently documented that LMP1 induces a third major protein modification by physically interacting with the SUMO-conjugating enzyme Ubc9 through CTAR3 and inducing the sumoylation of cellular proteins in latently infected cells. we identified that IRF7 is sumoylated at lysine 452.

CDK1 (Cyclin-dependent kinase 1) up-regulates the activity of UBE2I by phosphorylation.
  Evidence (PMID 22509284; Homo sapiens): Overall, these results suggest that Cdk1 and cyclin B mediates the phosphorylation of Ubc9 at serine 71.

Ub:E1 (UBA1 substrate) (complex: UBA1, Ubiquitin) up-regulates the activity of UBE2I by ubiquitination.
  Evidence (PMID 34199813; Homo sapiens): The ubiquitination process is mediated sequentially by three classes of enzymes consisting of a Ub-activating enzyme E1, a Ub-conjugating enzyme E2, and a Ub ligase E3. Ub is first activated by E1 in an adenosine 5′-triphosphate (ATP)-dependent manner t

Ub:E1 (UBA6 substrate) (complex: UBA6, Ubiquitin) up-regulates the activity of UBE2I by ubiquitination.
  Evidence (PMID 34199813; Homo sapiens): The ubiquitination process is mediated sequentially by three classes of enzymes consisting of a Ub-activating enzyme E1, a Ub-conjugating enzyme E2, and a Ub ligase E3. Ub is first activated by E1 in an adenosine 5′-triphosphate (ATP)-dependent manner t

PCGF2 (Polycomb group RING finger protein 2) down-regulates the activity of UBE2I by binding.
  Evidence (PMID 18211895; Homo sapiens, HEK-293 cell): Based on this finding of interaction between MEL-18 and UBC9, we envisioned a mechanism in which MEL-18 bound to HSF2 inhibits its sumoylation by binding to and inhibiting the activity of UBC9 enzymes that approach HSF2.